2 reactions in ModelSEED biochemistry, ordered through shared intermediates.

1. H2O + 2 NAD + UDP-N-acetylglucosamine <=> 2 NADH + 3 H+ + UDP-N-acetyl-D-glucosaminouronate
  UDP-N-acetyl-D-glucosamine:NAD+ 6-oxidoreductase, rxn00298; EC 1.1.1.136
2. UDP-N-acetyl-D-glucosaminouronate <=> UDP-N-acetyl-D-galactosaminuronic acid
  UDP-N-acetyl-D-glucosaminuronate 4-epimerase, rxn14342; EC 5.1.3.-; dG'0 0.0 +/- 0.0 kcal/mol (eQuilibrator)

The MetaCyc pathway above is UDP-N-acetyl-α-D-galactosaminuronate biosynthesis.
Classes: UDP-sugar Biosynthesis; Sugar Nucleotide Biosynthesis; Sugar Biosynthesis; Carbohydrate Biosynthesis
Contained in: superpathway of UDP-N-acetylglucosamine-derived O-antigen building blocks biosynthesis